Pathway figure: Activation of Tyro3, Axl and MerTK (TAM) receptors on cancer cells results in downstream oncogenic signaling
Paper: TAM Receptor Inhibition–Implications for Cancer and the Immune System. Pia Aehnlich, et al. Cancers (Basel). 2021 Mar;13(6):1195. PMC7998716, F1
Text mining of the figure suggests these Homo sapiens genes: AXL, TYRO3, MERTK, RHO, MCL1, RALA, MMP9, RALB
Text mining of the figure suggests these Mus musculus genes: Axl, Tyro3, Mertk, Rho, Mcl1, Rala, Mmp9, Ralb

Caption: Activation of Tyro3, Axl and MerTK (TAM) receptors on cancer cells results in downstream oncogenic signaling. First, JAK/STAT, MEK/ERK, p38 and PI3K/AKT promote cell growth and proliferation in tumors. Second, cell survival and anti-apoptosis is induced through NF-κβ and BCL-2 pathways. Third, RHO and FAK1 signaling promote metastasis and migration. Lastly, epithelial-to-mesenchymal transition (EMT) is promoted through the SNAIL/SLUG signaling pathway.
